Pathway: L-tryptophan biosynthesis
Organism: Actinobacillus pleuropneumoniae serotype 3 (strain JL03)

Class: Amino-acid biosynthesis

Sub-pathway: L-tryptophan from chorismate
Step 2 of 5: Anthranilate phosphoribosyltransferase, gene trpD (APJL_1185), UniProt B0BQA6, EC 2.4.2.18
  N-(5-phospho-beta-D-ribosyl)anthranilate + diphosphate = 5-phospho-alpha-D-ribose 1-diphosphate + anthranilate [RHEA:11768]
  Cofactors: Mg(2+)
  Evidence for the pathway: by sequence model
Step 5 of 5: Tryptophan synthase alpha chain, gene trpA (APJL_0497), UniProt B0BU73, EC 4.2.1.20
  (1S,2R)-1-C-(indol-3-yl)glycerol 3-phosphate + L-serine = D-glyceraldehyde 3-phosphate + L-tryptophan + H2O [RHEA:10532]
  Function: The alpha subunit is responsible for the aldol cleavage of indoleglycerol phosphate to indole and glyceraldehyde 3-phosphate.
  Evidence for the pathway: by sequence model
Step 5 of 5: Tryptophan synthase beta chain, gene trpB (APJL_0496), UniProt B0BU72, EC 4.2.1.20
  (1S,2R)-1-C-(indol-3-yl)glycerol 3-phosphate + L-serine = D-glyceraldehyde 3-phosphate + L-tryptophan + H2O [RHEA:10532]
  Cofactors: pyridoxal 5'-phosphate
  Function: The beta subunit is responsible for the synthesis of L-tryptophan from indole and L-serine.
  Evidence for the pathway: by sequence model
